Candidate Homo sapiens genes, from OCR of the figure and alias matching: EGFR, IGF1R, TMPO-AS1, DUSP7, LINC-ROR, HOTAIR, ESR1

Caption: LncRNAs-mediated endocrine therapy resistance. LncRNA TMPO-AS1 directly interacts and stabilizes the mRNA of the ERα encoding gene ESR1, leading to the hyper-proliferation of ER+ BC and endocrine resistance. In addition, linc-RoR promotes the degradation of the ERK-specific phosphatase DUSP7 thus enhancing ERK phosphorylation. The upregulation of MAPK/ERK pathway activates ER signaling independent of estrogen, resulting in intrinsic resistance to endocrine therapy. Furthermore, HOTAIR is transcriptionally suppressed by ER. Upon blocking ER signaling through endocrine therapy, HOTAIR is upregulated and promotes the expression of ER at the protein level, leaing to enhanced transcriptional activity of ER and accelerated endocrine resistance.
Paper: Managing therapeutic resistance in breast cancer: from the lncRNAs perspective. Liyuan Peng, et al. Theranostics. 2020;10(23):10360-10377. PMC7482807, F2
Pathway figure: LncRNAs-mediated endocrine therapy resistance
